ALDH1L1 (aldehyde dehydrogenase 1 family, member L1)
Signalling relations curated in SPIKE. Organism: Homo sapiens.

- Interacts with: MYO3A